mono-n-octyl phthalate
Homo sapiens, Comparative Toxicogenomics Database, MeSH C041260

Mono-n-octyl phthalate binds to protein:
- PPARA, PPARD, PPARG (PMID 23843199)
